Pectin Degradation (MetaCyc pathway class)

ModelSEED biochemistry holds 9 reactions in this class.

Broader classes: Polysaccharide Degradation; Polymeric Compound Degradation; Carbohydrate Degradation; Degradation/Utilization/Assimilation

Pathways whose reactions all fall in this class (3):
- homogalacturonan degradation (1 reactions)
- pectin degradation I (5 reactions)
- pectin degradation II (5 reactions)